Relations of Homo sapiens POGLUT1 in Comparative Toxicogenomics Database, through Pathway Commons
This database curates links between chemicals and genes. Its gene-to-gene pairs are inferred by rule, often only because both genes are linked to the same chemical, so the cited papers may not show a direct effect.

POGLUT1 has its expression controlled by INS [PMID 28628672].
POGLUT1 is affected by 17beta-estradiol [PMID 31614463]; 2-methylcholine [PMID 21179406]; 3-isobutyl-1-methyl-7H-xanthine [PMID 28628672]; Bisphenol B [PMID 34186270]; Resveratrol [PMID 23557933]; Vincristine [PMID 23649840]; aflatoxin B1 [PMID 19770486, 22100608]; atrazine [PMID 22378314]; benzo[a]pyrene [PMID 27901495]; benzo[a]pyrene diol epoxide I [PMID 26238291]; bisphenol A [PMID 31601247]; bisphenol F [PMID 28628672, 34186270]; cadmium atom [PMID 35301059]; copper(II) sulfate [PMID 19549813]; cyclosporin A [PMID 20106945, 25562108]; dexamethasone [PMID 28628672]; dicrotophos [PMID 28302478]; dioxygen [PMID 24236059]; doxorubicin [PMID 29803840]; ethanol [PMID 29432896]; fulvestrant [PMID 31601247]; indometacin [PMID 28628672]; iron dichloride [PMID 35984750]; levonorgestrel [PMID 19074003]; methylmercury chloride [PMID 28001369].
POGLUT1 is affected by nickel atom [PMID 23195993]; silicon dioxide [PMID 25351596]; sodium arsenite [PMID 29319823]; sunitinib [PMID 31533062]; testosterone undecanoate [PMID 19074003].